Mrpl36 (MGI:MGI:2137228)
Organism: Mus musculus
Type: Gene Ontology causal activity model

Annotated activities:
- Mrpl36 acts causally upstream of or within translation [sequence orthology: GO_REF:0000008]
- Mrpl36 has structural constituent of ribosome [sequence orthology: GO_REF:0000008]
Other statements:
- Mrpl36 (located in mitochondrion) [high throughput direct assay: PMID 18614015]
- Mrpl36 (part of mitochondrial large ribosomal subunit) [sequence orthology: GO_REF:0000008]